4-aminobutanoate degradation in Escherichia coli (strain K12)

Class: Amino-acid degradation

Member: Succinate-semialdehyde dehydrogenase [NADP(+)] GabD, gene gabD (b2661), UniProt P25526, EC 1.2.1.79, 1.2.1.-
  succinate semialdehyde + NADP(+) + H2O => succinate + NADPH + 2 H(+) [RHEA:13213] PMID:20174634
  5-oxopentanoate + NADP(+) + H2O => glutarate + NADPH + 2 H(+) [RHEA:57832] PMID:30498244
  Function: Catalyzes the NADP(+)-dependent oxidation of succinate semialdehyde to succinate (PubMed:20174634). Thereby functions in a GABA degradation pathway that allows some E.coli strains to utilize GABA as a nitrogen source for growth (PubMed:7011797). Also catalyzes the conversion of glutarate semialdehyde to glutarate, as part of a L-lysine degradation pathway that proceeds via cadaverine, glutarate and L-2-hydroxyglutarate (PubMed:30498244).
  Evidence for the pathway: curator inference (PMID:7011797)
Member: Gamma-aminobutyric acid permease, gene gabP (b2663), UniProt P25527
  4-aminobutanoate(in) + H(+)(in) = 4-aminobutanoate(out) + H(+)(out) [RHEA:28915] PMID:8297211
  Regulation: Uptake is stimulated by ammonium sulfate and abolished by 2,4-dinitrophenol (PubMed:8297211). Is affected both topologically and kinetically by phospholipid composition of the membrane (PubMed:15890647). In cells lacking phosphatidylethanolamine (PE), the N-terminal hairpin is inverted relative to the membrane and the rate of GABA transport is reduced by more than 99% (PubMed:15890647).
  Location: Cell inner membrane; Multi-pass membrane protein
  Function: Transporter for gamma-aminobutyrate (GABA) (PubMed:8297211, PubMed:8557687). Transport is driven by the membrane potential (PubMed:8297211). Can also transport a number of GABA analogs such as nipecotic acid or muscimol (PubMed:8557687).
Member: 4-aminobutyrate aminotransferase GabT, gene gabT (b2662), UniProt P22256, EC 2.6.1.19, 2.6.1.48
  4-aminobutanoate + 2-oxoglutarate => succinate semialdehyde + L-glutamate [RHEA:23352] PMID:15723541, PMID:30498244, PMID:12446648
  5-aminopentanoate + 2-oxoglutarate => 5-oxopentanoate + L-glutamate [RHEA:10212] PMID:30498244
  Cofactors: pyridoxal 5'-phosphate
  Function: Pyridoxal phosphate-dependent enzyme that catalyzes transamination between primary amines and alpha-keto acids. Catalyzes the transfer of the amino group from gamma-aminobutyrate (GABA) to alpha-ketoglutarate (KG) to yield succinic semialdehyde (SSA) and glutamate (PubMed:15723541, PubMed:30498244). Thereby functions in a GABA degradation pathway that allows some E.coli strains to utilize GABA as a nitrogen source for growth (PubMed:12446648). Also catalyzes the conversion of 5-aminovalerate to glutarate semialdehyde, as part of a L-lysine degradation pathway that proceeds via cadaverine, glutarate and L-2-hydroxyglutarate (PubMed:30498244).
  Evidence for the pathway: experimental (PMID:12446648)
Member: Succinate semialdehyde dehydrogenase [NAD(P)+] Sad, gene sad (b1525), UniProt P76149, EC 1.2.1.16
  succinate semialdehyde + NAD(+) + H2O = succinate + NADH + 2 H(+) [RHEA:13217] PMID:17873044
  succinate semialdehyde + NADP(+) + H2O = succinate + NADPH + 2 H(+) [RHEA:13213] PMID:17873044
  Function: Catalyzes the NAD(+)-dependent oxidation of succinate semialdehyde to succinate. It acts preferentially with NAD as cosubstrate but can also use NADP. Prevents the toxic accumulation of succinate semialdehyde (SSA) and plays an important role when arginine and putrescine are used as the sole nitrogen or carbon sources.
